Organism: Methanosarcina acetivorans (strain ATCC 35395 / DSM 2834 / JCM 12185 / C2A)

Member: Probable cobyric acid synthase, gene cobQ (MA_3250), UniProt Q8TKZ3
  Function: Catalyzes amidations at positions B, D, E, and G on adenosylcobyrinic A,C-diamide. NH(2) groups are provided by glutamine, and one molecule of ATP is hydrogenolyzed for each amidation.
  Evidence for the pathway: by sequence model

Sub-pathway: cob(II)yrinate a,c-diamide from sirohydrochlorin (anaerobic route)
Step 1 of 10: Sirohydrochlorin cobaltochelatase, gene cbiX (MA_3631), UniProt Q8TJZ5, EC 4.99.1.3, 4.99.1.11
  Co-sirohydrochlorin + 2 H(+) = sirohydrochlorin + Co(2+) [RHEA:15893]
  Ni-sirohydrochlorin + 2 H(+) = sirohydrochlorin + Ni(2+) [RHEA:52796] PMID:27846569
  Function: Catalyzes the insertion of Co(2+) into sirohydrochlorin as part of the anaerobic pathway to cobalamin biosynthesis (Potential). Involved in the biosynthesis of the unique nickel-containing tetrapyrrole coenzyme F430, the prosthetic group of methyl-coenzyme M reductase (MCR), which plays a key role in methanogenesis and anaerobic methane oxidation (PubMed:27846569). Catalyzes the insertion of Ni(2+) into sirohydrochlorin to yield Ni-sirohydrochlorin (PubMed:27846569).
  Evidence for the pathway: by sequence model
Step 6 of 10: Cobalt-precorrin-5B C(1)-methyltransferase, gene cbiD (MA_0521), UniProt Q8TTB6, EC 2.1.1.195
  Co-precorrin-5B + S-adenosyl-L-methionine = Co-precorrin-6A + S-adenosyl-L-homocysteine [RHEA:26285]
  Function: Catalyzes the methylation of C-1 in cobalt-precorrin-5B to form cobalt-precorrin-6A.
  Evidence for the pathway: by sequence model
Step 8 of 10: Probable cobalt-precorrin-6B C(15)-methyltransferase (decarboxylating), gene cbiT (MA_4263), UniProt Q8TI93, EC 2.1.1.196
  Co-precorrin-6B + S-adenosyl-L-methionine = Co-precorrin-7 + S-adenosyl-L-homocysteine + CO2 [RHEA:36067]
  Evidence for the pathway: by sequence model
Step 10 of 10: Cobyrinate a,c-diamide synthase, gene cbiA (MA_3626), UniProt Q8TK00, EC 6.3.5.11, 6.3.5.12
  cob(II)yrinate + 2 L-glutamine + 2 ATP + 2 H2O = cob(II)yrinate a,c diamide + 2 L-glutamate + 2 ADP + 2 phosphate + 2 H(+) [RHEA:26289]
  Ni-sirohydrochlorin + 2 L-glutamine + 2 ATP + 2 H2O = Ni-sirohydrochlorin a,c-diamide + 2 L-glutamate + 2 ADP + 2 phosphate + 2 H(+) [RHEA:52896] PMID:27846569
  Cofactors: Mg(2+)
  Evidence for the pathway: by sequence model

Sub-pathway: adenosylcobalamin from cob(II)yrinate a,c-diamide
Step 7 of 7: Adenosylcobinamide-GDP ribazoletransferase, gene cobS (MA_0939), UniProt Q8TS66, EC 2.7.8.26
  alpha-ribazole + adenosylcob(III)inamide-GDP = adenosylcob(III)alamin + GMP + H(+) [RHEA:16049]
  alpha-ribazole 5'-phosphate + adenosylcob(III)inamide-GDP = adenosylcob(III)alamin 5'-phosphate + GMP + H(+) [RHEA:23560]
  Cofactors: Mg(2+)
  Location: Cell membrane; Multi-pass membrane protein
  Evidence for the pathway: by sequence model

Pathway: adenosylcobalamin biosynthesis (cofactor biosynthesis) in Methanosarcina acetivorans (strain ATCC 35395 / DSM 2834 / JCM 12185 / C2A).
